# Ceftazidime and avibactam
KEGG drug D10779
Also called: Avycaz (TN); Zavicefta (TN)

Properties:
- Component: (Ceftazidime hydrate | Ceftazidime), Avibactam sodium

Efficacy:
- Antibacterial

Classification:
- Anatomical Therapeutic Chemical (ATC) classification > J ANTIINFECTIVES FOR SYSTEMIC USE > J01 ANTIBACTERIALS FOR SYSTEMIC USE > J01D OTHER BETA-LACTAM ANTIBACTERIALS > J01DD Third-generation cephalosporins > J01DD52 Ceftazidime and beta-lactamase inhibitor
- USP drug classification > Antibacterials > Beta-lactam, Cephalosporins > Avibactam Sodium/ Ceftazidime
- Therapeutic category of drugs in Japan > 6  Agents against pathologic organisms and parasites > 61  Antibiotics > 613  Acting mainly on gram-positive and gram-negative bacteria > 6139  Others
- Antimicrobials > Antibacterials > Cell wall biosynthesis inhibitor, beta-lactam > Third-generation cephalosporin
- Antimicrobials abbreviations > Antibacterials > Cell wall biosynthesis inhibitor, beta-lactam > Third-generation cephalosporin
- New drug approvals in the USA [br08319.html] > New molecular entities and new therapeutic biological products
- New drug approvals in Europe [br08329.html] > European public assessment reports (EPAR) authorised medicine
- New drug approvals in Japan [br08318.html] > Drugs with new active ingredients
- New drug approvals in the USA, Europe and Japan [br08328.html] > Approval dates by FDA, EMA and PMDA

Comment:
- Therapeutic category: 6139
- ATC code: J01DD52
- Product: D10779<JP/US>

Cross-references:
- PubChem: 313046637
